Reaction: 1-9-octadecenoyl-2-4,7,10,13,16,19-docosahexaenoyl-sn-glycerol-3-phosphate (MNXM1093560) + CoA (MNXM727276) = (4Z,7Z,10Z,13Z,16Z,19Z)-docosahexaenoyl-CoA (MNXM1104405) + 1-octadec-9-enoyl-sn-glycerol 3-phosphate (MNXM145555)
Not balanced or not checked.
Compounds:
- 1-9-octadecenoyl-2-4,7,10,13,16,19-docosahexaenoyl-sn-glycerol-3-phosphate (MNXM1093560; biggM:pa1819Z226n3)
- CoA (MNXM727276; chebi:57287), C21H32N7O16P3S, charge -4, SMILES CC(C)(COP(=O)([O-])OP(=O)([O-])OC[C@H]1O[C@@H](N2C=NC3=C2N=CN=C3N)[C@H](O)[C@@H]1OP(=O)([O-])[O-])[C@@H](O)C(=O)NCCC(=O)NCCS
- (4Z,7Z,10Z,13Z,16Z,19Z)-docosahexaenoyl-CoA (MNXM1104405; chebi:74298), C43H62N7O17P3S, charge -4, SMILES CC/C=C\C/C=C\C/C=C\C/C=C\C/C=C\C/C=C\CCC(=O)SCCNC(=O)CCNC(=O)[C@H](O)C(C)(C)COP(=O)([O-])OP(=O)([O-])OC[C@H]1O[C@@H](N2C=NC3=C2N=CN=C3N)[C@H](O)[C@@H]1OP(=O)([O-])[O-]
- 1-octadec-9-enoyl-sn-glycerol 3-phosphate (MNXM145555; biggM:1odec9eg3p)

The same reaction in each source database:
- BiGG: Coenzyme A + 1-9-octadecenoyl-2-4,7,10,13,16,19-docosahexaenoyl-sn-glycerol-3-phosphate = 1-octadec-9-enoyl-sn-glycerol 3-phosphate + Cervonyl coenzyme A

Names: 1-9-Octadecenoyl-sn-glycerol-3-phosphate O-acyltransferase (C22:6(4Z,7Z,10Z,13Z,16Z,19Z)) (CoA Substrate)

Source identifiers: BiGG AGPATCOA_OLE_DHA_c
MetaNetX MNXR154487
